Pathway figure: The NGF Metabolic Pathway in health in in the context of AD neuropathology
Paper: A new role for matrix metalloproteinase-3 in the NGF metabolic pathway: proteolysis of mature NGF and sex-specific differences in the continuum of Alzheimer’s pathology. Rowan Pentz, et al. Neurobiol Dis. ;148:105150-105150. PMC7856186, Figure 6
Candidate Homo sapiens genes, from OCR of the figure and alias matching: TIMP1, LIPA, MMP9, MMP3, NTRK1

Caption: A: Under normal conditions, mNGF is derived from proNGF by plasmin (3), itself derived form plasminogen by tissue plasminogen activator (tPA) (2). tPA activity is controlled by neuroserpin, its endogenous inhibitor (1). MMP-9 and, we now show, MMP-3 degrade mNGF (7); these are regulated by the tissue inhibitor of metalloproteinases 1 (TIMP1) (8). Under normal conditions sufficient mNGF dimerizes and binds p75/TrkA receptor complexes (4). The activated receptors are internalized and retrogradely transported to the cell body where they ultimately exert their trophic effect (6). B: In the context of AD pathology, increased neuroserpin/decreased tPA (1) lead to reductions in local plasmin concentrations, reducing the maturation of proNGF to mNGF (2). Decreased TIMP1 (3) and increased MMP-3/MMP-9 lead to the excessive degradation of mNGF (4). As a result, trophic support to BFCNs is compromised (5). mNGF = mature Nerve Growth Factor, proNGF = precursor to NGF, tPA = tissue plasminogen activator, BFCN = basal forebrain cholinergic neuron, MMP-3/9 = matrix metalloproteinase 3/9, TIMP1 = tissue inhibitor of metalloproteinases 1
